# Signaling by Sonic hedgehog
Organism: Homo sapiens
Source: CellPhoneDB v5

Ligand -> receptor pairs (+ joins subunits):
1. SHH -> PTCH2+BOC (ligand-receptor; PMID 25448692)
2. SHH -> PTCH2+CDON (ligand-receptor; PMID 25448692)
3. SHH -> PTCH2+GAS1 (ligand-receptor; PMID 25448692)
4. SHH -> PTCH1+BOC (ligand-receptor)
5. SHH -> PTCH1+CDON (ligand-receptor)
6. SHH -> PTCH1+GAS1 (ligand-receptor)
7. SHH -> HHIP (ligand-ligand; inhibitory; PMID 10050855, 19561611)

Ligand-side genes: SHH (Sonic hedgehog protein)
Receptor genes: BOC (Brother of CDO); CDON (Cell adhesion molecule-related/down-regulated by oncogenes); GAS1 (Growth arrest-specific protein 1); HHIP (Hedgehog-interacting protein); PTCH1 (Protein patched homolog 1); PTCH2 (Protein patched homolog 2)